Relations of Homo sapiens 6-hydroxymelatonin in Recon X, through Pathway Commons
Pathway Commons derived these pairs by rule from the database's reactions. Any PMIDs belong to those reactions, and may not test the pair.

6-hydroxymelatonin is produced from melatonin [PMID 12044950, 15616152].
6-hydroxymelatonin is used to produce melatonin [PMID 12044950].